ITP:D-hexose 6-phosphotransferase
KEGG reaction R02867

Equation:
ITP + D-Sorbitol <=> IDP + Sorbitol 6-phosphate

Compounds:
ITP (C00081, C10H15N4O14P3)
IDP (C00104, C10H14N4O11P2)
D-Sorbitol (C00794, C6H14O6)
Sorbitol 6-phosphate (C01096, C6H15O9P)

Substrate-product pairs:
ITP / IDP (RC00002)
D-Sorbitol / Sorbitol 6-phosphate (RC00017)

Enzymes:
hexokinase (EC 2.7.1.1)
